# Lysine regulon

Organism: Lactobacillus brevis ATCC 367
Source: RegPrecise 3
Regulator type: RNA regulatory element
Size: 1 genes in 1 operons
Method: comparative genomics reconstruction; positions are relative to the first gene's start codon

Regulated operons:
Operon lysP
  Element: ATCGAATAGAAGAGG... at -301 (score 121.3)
  lysP (LVIS_1712): Lysine-specific permease

Biological process: Lysine biosynthesis
Effector: Lysine
Regulator family: RF00168
Regulog: Lysine - Lactobacillaceae
